# HESX1 (HESX homeobox 1)

Organism: Homo sapiens
Source: CollecTRI2
Regulator class: DNA-binding transcription factor
Content: signed links from curated resources and from text mining of abstracts (ExTRI2); counts in brackets are statements of an increase or a decrease

Activated targets (1):
- POR (cytochrome p450 oxidoreductase): ExTRI2 (2 up, 0 down); PMID 20027147

Repressed targets (10):
- PROP1 (PROP paired-like homeobox 1): ExTRI2 (0 up, 3 down); PMID 20181723
- FSHB (follicle stimulating hormone subunit beta): ExTRI2, NTNU Curated (1 up, 1 down); PMID 17445765
- PITX1 (paired like homeodomain 1): ExTRI2; PMID 12063185
- CGA (glycoprotein hormones, alpha polypeptide): ExTRI2, NTNU Curated (0 up, 2 down); PMID 12063185
- LHX1 (LIM homeobox 1): ExTRI2; PMID 10882526
- OTX2 (orthodenticle homeobox 2): ExTRI2; PMID 28008996
- SIX3 (SIX homeobox 3): ExTRI2; PMID 10882526
- FOXG1 (forkhead box G1): ExTRI2; PMID 28008996
- RAX (retina and anterior neural fold homeobox): ExTRI2; PMID 10882526
- POU1F1 (POU class 1 homeobox 1): ExTRI2, GEREDB (0 up, 2 down); PMID 17445765
